Organism: Escherichia coli (strain SMS-3-5 / SECEC)

Sub-pathway: L-asparagine from L-aspartate (ammonia route)
Step 1 of 1: Aspartate--ammonia ligase, gene asnA (EcSMS35_4112), UniProt B1LL71, EC 6.3.1.1
  L-aspartate + NH4(+) + ATP = L-asparagine + AMP + diphosphate + H(+) [RHEA:11372]
  Location: Cytoplasm
  Evidence for the pathway: by sequence model

Pathway: L-asparagine biosynthesis (amino-acid biosynthesis) in Escherichia coli (strain SMS-3-5 / SECEC).
